Reaction: N-Methylmyosmine + H2O <=> Pseudooxynicotine
KEGG reaction R11176

[Equation]
N-Methylmyosmine + H2O <=> Pseudooxynicotine

[Compounds]
H2O (C00001, H2O)
Pseudooxynicotine (C20361, C10H14N2O)
N-Methylmyosmine (C21154, C10H12N2)

[Substrate-product pairs]
Pseudooxynicotine / N-Methylmyosmine (RC02086)

[Pathways]
Nicotinate and nicotinamide metabolism (map00760)
Metabolic pathways (map01100)
Microbial metabolism in diverse environments (map01120)

[Modules]
Nicotine degradation, pyrrolidine pathway, nicotine => succinate semialdehyde (M00811)

[Comment]
spontaneous
the second step of two-step reaction (see R11177, R11175+R11176)

[References]
Tang H et al. Systematic unraveling of the unsolved pathway of nicotine degradation in Pseudomonas. PLoS Genet 9:e1003923 (2013) PMID:24204321
